bacillibactin biosynthesis (MetaCyc pathway; reactions matched in BKMS-react)

1. ATP + glycine = diphosphate + (glycyl)adenylate
   enzyme: glyine---[glycyl-carrier protein] ligase (EC 6.2.1.66) [Bacillus subtilis subsp. subtilis str. 168 dhbF]; no enzyme assigned
   note: natural substrates
   ids: MetaCyc RXN-9376; SABIO-RK 13188; BRENDA BR53250
2. ATP + 2,3-dihydroxybenzoate = diphosphate + (2,3-dihydroxybenzoyl)adenylate
   enzyme: no enzyme assigned; 2,3-dihydroxybenzoate-[aryl-carrier protein] ligase (EC 6.2.1.71) [Escherichia coli K-12 entE; Bacillus subtilis subsp. subtilis str. 168 dhbE]
   note: the first step of two-step reaction (see R12777, R01504+R12776); natural substrates
   ids: KEGG R01504; MetaCyc DHBAMPLIG-RXN; BRENDA BR53292
3. ATP + L-threonine = diphosphate + (L-threonyl)adenylate
   enzyme: valine-tRNA ligase (EC 6.1.1.9) [Homo sapiens VARS1, VARS2; Mus musculus Vars1, Vars2; Saccharomyces cerevisiae S288C VAS1; Escherichia coli K-12 valS; Arabidopsis thaliana TWN2, EMB2247; Bacillus subtilis subsp. subtilis str. 168 valS]; L-threonine-[L-threonyl-carrier protein] ligase (EC 6.2.1.70) [Bacillus subtilis subsp. subtilis str. 168 dhbF]; no enzyme assigned
   note: natural substrates
   ids: MetaCyc RXN-9377; SABIO-RK 15991; BRENDA BR53315
4. (glycyl)adenylate + [DhbF non-ribosomal peptide synthase] = glycyl-[DhbF non-ribosomal peptide synthase] + AMP
   enzyme: no enzyme assigned
   note: natural substrates, generic, protein
   ids: MetaCyc RXN-19458
5. (2,3-dihydroxybenzoyl)adenylate + holo-[DhbB aryl-carrier protein] = 2,3-dihydroxybenzoyl-[DhbB aryl-carrier protein] + AMP + H+
   enzyme: no enzyme assigned
   note: natural substrates, generic, protein
   ids: MetaCyc RXN-19449
6. (L-threonyl)adenylate + [DhbF non-ribosomal peptide synthase] = L-threonyl-[DhbF non-ribosomal peptide synthase] + AMP + H+
   enzyme: no enzyme assigned
   note: natural substrates, generic, protein
   ids: MetaCyc RXN-19452
7. 2,3-dihydroxybenzoyl-[DhbB aryl-carrier protein] + glycyl-[DhbF non-ribosomal peptide synthase] = 2,3-dihydroxybenzoyl-glycyl-[DhbF non-ribosomal peptide synthase] + holo-[DhbB aryl-carrier protein] + H+
   enzyme:  (EC 2.3.1)
   note: natural substrates, generic, protein
   ids: MetaCyc RXN-19460
8. 2,3-dihydroxybenzoyl-glycyl-[DhbF non-ribosomal peptide synthase] + L-threonyl-[DhbF non-ribosomal peptide synthase] = 2,3-dihydroxybenzoyl-glycyl-L-arginyl-[DhbF non-ribosomal peptide synthase] + [DhbF non-ribosomal peptide synthase] + H+
   enzyme:  (EC 2.3.1)
   note: natural substrates, generic, protein
   ids: MetaCyc RXN-19461
9. 2,3-dihydroxybenzoyl-glycyl-L-arginyl-[DhbF non-ribosomal peptide synthase] = bacillibactin + [DhbF non-ribosomal peptide synthase]
   enzyme:  (EC 2.3.1)
   note: natural substrates, generic, protein
   ids: MetaCyc RXN-19462
Gene names in square brackets are Swiss-Prot proteins with that EC number.